terrequinone A biosynthesis (MetaCyc pathway; reactions matched in BKMS-react)

1. L-tryptophan + phenylpyruvate = (indol-3-yl)pyruvate + L-phenylalanine
   enzyme: tryptophan-phenylpyruvate transaminase (EC 2.6.1.28); aromatic-amino-acid transaminase (EC 2.6.1.57) [Saccharomyces cerevisiae S288C ARO8, ARO9; Escherichia coli K-12 tyrB]; glutamine-phenylpyruvate transaminase (EC 2.6.1.64) [Homo sapiens KYAT1; Mus musculus Kyat1]; aspartate-phenylpyruvate transaminase (EC 2.6.1.70); L-tryptophan-pyruvate aminotransferase (EC 2.6.1.99) [Arabidopsis thaliana TAA1, TAR1, TAR2]
   note: natural substrates
   ids: KEGG R01376; MetaCyc 2.6.1.28-RXN; BRENDA BR47679
2. didemethylasterriquinone D + prenyl diphosphate = asterriquinone C1 + diphosphate
   enzyme:  (EC 2.5.1)
   note: natural substrates
   ids: MetaCyc RXN-15609
3. ochrindole D + prenyl diphosphate = terrequinone A + diphosphate
   enzyme:  (EC 2.5.1)
   note: natural substrates
   ids: MetaCyc RXN-15621
4. hydrodidemethylasterriquinone D + prenyl diphosphate + H+ + oxidized electron carrier = ochrindole D + diphosphate + H2O + reduced two electron carrier
   enzyme:  (EC 2.5.1)
   note: natural substrates, generic
   ids: MetaCyc RXN-15622
5. (indol-3-yl)pyruvate + ATP = didemethylasterriquinone D + AMP + diphosphate
   enzyme: no enzyme assigned
   note: natural substrates
   ids: MetaCyc RXN-15608
6. asterriquinone C1 = terrequinone A
   enzyme: no enzyme assigned
   note: natural substrates
   ids: MetaCyc RXN-15610
7. didemethylasterriquinone D + NADH = hydrodidemethylasterriquinone D + NAD+
   enzyme:  (EC 1.1.1)
   note: natural substrates
   ids: MetaCyc RXN-15611
Gene names in square brackets are Swiss-Prot proteins with that EC number.